The Cytoplasmic Membrane-Periplasmic Auxiliary-1 (MPA1) Protein with Cytoplasmic (C) Domain (MPA1-C or MPA1+C) Family (TC 8.A.3)

Transporter Classification Database family. Class 8: Accessory Factors Involved in Transport; subclass 8.A: Auxiliary transport proteins. 13 transport systems.

8.A.3.1.1  MPA1-C protein component of a PST-type exopolysac-charide export system
Example: ExoP of Rhizobium meliloti [Gram-negative bacteria]
Protein: exoP (P33698) - Succinoglycan biosynthesis transport protein ExoP - Rhizobium meliloti (strain 1021) (Ensifer meliloti) (Sinorhizobium meliloti) - 3 TMS - Cell membrane / Multi-pass membrane protein
PMIDs: 8226645, 8226646, 8246891, 11481431
Pfam: PF02706

8.A.3.1.2  Capsular expopolysaccharide biosynthesis protein of 748 aas
Example: CPS protein of Dactylococcopsis salina [Cyanobacteria]
Protein: K9YXY1 - Capsular exopolysaccharide biosynthesis protein - Dactylococcopsis salina PCC 8305 - 1 TMS

8.A.3.1.3  Auxillary membrane polysaccharide co-polymerase protein for the export of the exo-polysaccharide, xanthan, GumC of 474 aas and 2 (N-terminal and C-terminal) α-TMSs. Functions with GumB (TC# 1.B.18.3.7) (Bianco et al. 2014).
Example: GumC of Xanthomonas campsetris [Proteobacteria]
Protein: B0RRH8 - GumC protein - Xanthomonas campestris pv. campestris (strain B100) - 3 TMS

8.A.3.2.1  MPA1 + C protein components of a PST-type capsular polysaccharide export system
Example: CapAB of Staphylococcus aureus [Gram-positive bacteria]
Proteins: capA (P39850) - Capsular polysaccharide biosynthesis protein CapA - Staphylococcus aureus - 2 TMS - Cell membrane / Multi-pass membrane protein; capB (P39851) - Putative tyrosine-protein kinase CapB - Staphylococcus aureus - Cell membrane / Multi-pass membrane protein
PMIDs: 7961465
Pfam: PF02706

8.A.3.2.2  MPA1 + C protein components of a PST-type capsular polysaccharide export system (autophosphorylating tyrosyl protein kinase)
Example: CpsCD of Streptococcus pneumoniae [Gram-positive bacteria]
Proteins: Q93NW3 - CpsD - Streptococcus pneumoniae - Cell membrane / Multi-pass membrane protein; Q93NW4 - CpsQC - Streptococcus pneumoniae - 1 TMS
PMIDs: 11500414

8.A.3.2.3  MPA1 + C protein components of a PST-type exopolysaccharide export system, EpsCD (EpsD, a tyrosyl kinase, controls EpsE, the phosphoglycosyltransferase that initiates exopolysaccharide synthesis (Minic et al., 2007). EpsC and EpsD are both required for EpsE activity.
Example: EpsCD of Streptococcus thermophilus EpsC (Q93E03) EpsD (Q93E02) [Gram-positive bacteria]
Proteins: Q93E02 - EpsD - Streptococcus thermophilus - 1 TMS; Q93E03 - EpsC - Streptococcus thermophilus - 2 TMS - Golgi apparatus membrane / Multi-pass membrane protein
PMIDs: 11589707, 12647947
Pfam: PF02706

8.A.3.2.4  Capsular polysaccharide type 8 biosynthesis protein Cap8A
Example: Cap8A of Staphylococcus aureus [Bacteria]
Protein: cap8A (P72367) - Capsular polysaccharide type 8 biosynthesis protein cap8A - Staphylococcus aureus - 2 TMS - Cell membrane / Multi-pass membrane protein
PMIDs: 8606192, 9045821, 9245821
Pfam: PF02706

8.A.3.3.1  Tyrosine protein kinase of 726 aas and 2 TMSs, Etk (MPA1-C). Probably involved in the regulation of capsular polysaccharide export together with a tyrosine phosphatase, Etp of 148 aas (acc# P0ACZ2) (Peleg et al. 2005; Nadler et al. 2012).
Example: Etk of E. coli [Gram-negative bacteria]
Protein: etk (P38134) - Tyrosine-protein kinase etk - Escherichia coli (strain K12) - 2 TMS - Cell inner membrane / Multi-pass membrane protein
Structures: 3CIO
PMIDs: 8905232, 9278503, 16738553, 2168385, 7984428, 11090276, 15919996
Pfam: PF02706

8.A.3.3.2  Tyrosine protein kinase, Wzc (MPA1-C). The structural basis for the recognition of the bacterial tyrosine kinase Wzc by its cognate tyrosine phosphatase Wzb has been determined (Alphonse et al. 2022).
Example: Wzc of E. coli [Gram-negative bacteria]
Protein: wzc (P76387) - Tyrosine-protein kinase wzc - Escherichia coli (strain K12) - 3 TMS - Cell inner membrane / Multi-pass membrane protein
Structures: 3LA6
PMIDs: 8759852, 9097040, 9278503, 16738553, 10348860, 11090276, 11751920, 12851388, 15919996
Pfam: PF02706

8.A.3.3.3  The MPA1-C protein constituent of a PST-type exopolysaccharide exporter (EpsE; TC# 2.A.66.2.11) (Huang and Schell, 1995)
Example: EpsB of Ralstonia solanacearum (Q45409) [Bacteria]
Protein: epsB (Q45409) - Putative tyrosine-protein kinase EpsB - Ralstonia solanacearum (Pseudomonas solanacearum) - 3 TMS - Cell inner membrane / Multi-pass membrane protein
PMIDs: 7476194
Pfam: PF02706

8.A.3.3.4  The tyrosine protein kinase, Wzc. Functions with RemC (an α-glycosyl transferase) and Wza (1.B.18.3.3) in gliding motility (Shrivastava et al. 2012).
Example: Wzc of Flavobacterium johnsoniae [Bacteroidetes]
Protein: FJOH_RS01900 (A5FN22) - Wzc - Flavobacterium johnsoniae (strain ATCC 17061 / DSM 2064 / UW101) - 3 TMS

8.A.3.4.1  Putative EpsC homologue
Example: Membrane protein of Streptomyces coelicolor [Actinobacteria]
Protein: Q9KYG0 - Putative membrane protein - Streptomyces coelicolor (strain ATCC BAA-471 / A3(2) / M145) - 2 TMS

8.A.3.5.1  2 TMS auxiliary subunit of PST polysaccharide exporter; 983 aas
Example: Auxiliary subunit of Parachlamydia acanthamoebae [Chlamydiae]
Protein: F8KVN7 - Uncharacterized protein - Parachlamydia acanthamoebae (strain UV7) - 3 TMS